Caption: Schematic diagram of lncRNF219-3:1/miR-93-5p regulating Tim-4 in the pathogenesis of DVT by hijacking CK2β. In Tim-4 fl/fl mice, highly expressed Tim-4 can inhibit kinase activity of CK2 holoenzyme by hijacking and interacting with CK2β, and diminish the phosphorylation of P65 and IκBα, thereby inhibiting NF-κB signaling pathway activation-induced DVT progression. In addition, highly expressed lnc219 acting as a competing endogenous RNA, can increase Tim-4 expression by sponging miR-93-5p and enhance Tim-4-mediated anti-inflammatory responses and anti-thrombosis effects. In lysM-Cre; Tim-4 fl/fl mice, Tim-4 deficiency abolishes the interaction with CK2β, leading to activation of CK2 dependent NF-κB signaling pathway, and eventually aggravates inflammatory factors-mediated DVT development
Paper: Macrophage Tim-4 protects against deep vein thrombosis by binding CK2β to suppress inflammatory responses. Xiao Wang, et al. Front Immunol. 2025;16(NA). PMC12500436, F8
Pathway figure: LncRNF219-3:1/miR-93-5p regulating Tim-4 in the pathogenesis of DVT by hijacking CK2B
